A drug

## Properties
Formula: (C9H13N)2. H2SO4
Exact mass: 368.1770
Mol weight: 368.49

## Efficacy
Stimulant (central)

## Diseases
Narcolepsy
Attention deficit disorder with hyperactivity

## Targets
SLC18A2 (VMAT2)
SLC6A2 (NAT1)
SLC6A3 (DAT1)

## Pathways of the targets
Synaptic vesicle cycle (hsa04721)
Dopaminergic synapse (hsa04728)
Amphetamine addiction (hsa05031)

This drug is Amphetamine sulfate (USP).
KEGG drug D02074
Also called: Benzedrine (TN); Evekeo (TN)

## Classification
Anatomical Therapeutic Chemical (ATC) classification > N NERVOUS SYSTEM > N06 PSYCHOANALEPTICS > N06B PSYCHOSTIMULANTS, AGENTS USED FOR ADHD AND NOOTROPICS > N06BA Centrally acting sympathomimetics > N06BA01 Amfetamine
USP drug classification > Central Nervous System Agents > Attention Deficit Hyperactivity Disorder Agents, Amphetamines > Amphetamine
Target-based classification of drugs > Transporters > Solute carrier family > SLC6 > SLC6A2 (NAT1)
Target-based classification of drugs > Transporters > Solute carrier family > SLC6 > SLC6A3 (DAT1)
Target-based classification of drugs > Transporters > Solute carrier family > SLC18 > SLC18A2 (VMAT2)

## Comment
ATC code: N06BA01
Chemical structure group: DG00966
Product (DG00966): D07445<US> D02074<US>
Product (mixture): D11624<US>

## Cross-references
CAS: 60-13-9
PubChem: 7849136
ChEBI: 51063
LigandBox: D02074
J-GLOBAL: J281.197I
